Phytanate (cpd01130) in ModelSEED biochemistry

formula C20H39O2, charge -1, mass 311.0; SMILES CC(C)CCCC(C)CCCC(C)CCCC(C)CC(=O)[O-]; InChIKey RLCKHJSFHOZMDR-UHFFFAOYSA-M

Synonyms: 3,7,11,15-Tetramethylhexadecanoic acid; 3,7,11,15-tetramethylhexadecanoate; 3,7,11,15-tetramethylpalmitate; Phytanic acid; phytanate anion; phytanic acid

KEGG C01607; MetaCyc PHYTANATE; ChEBI 37257; BiGG phyt

Formed in:
- H2O + phytanoyl-CoA => CoA + H+ + Phytanate (rxn51170)
Consumed in:
- ATP + CoA + Phytanate <=> PPi + AMP + Phytanoyl-CoA (rxn02594, EC 6.2.1.24)
- O2 + 2 H+ + Phytanate + 2 Reduced-ferredoxins <=> H2O + 2 Oxidized-ferredoxins + 16-hydroxy-3,7,11,15-tetramethylhexadecanoate (rxn42415)
- ATP + CoA + Phytanate <=> PPi + AMP + phytanoyl-CoA (rxn49407)
- NADPH + O2 + H+ + Phytanate => H2O + NADP + 16-hydroxy-3,7,11,15-tetramethylhexadecanoate (rxn51827)